PTC3 (SGD:S000000152)
GO-CAM causal activity model. Organism: Saccharomyces cerevisiae S288C.

Annotated activities:
- PTC3 acts in regulation of cyclin-dependent protein serine/threonine kinase activity [mutant phenotype: PMID 10580002]
- PTC3 has protein serine/threonine phosphatase activity; input CDC28 [direct assay: PMID 10580002]
Other statements:
- PTC3 (located in cytoplasm) [high throughput direct assay: PMID 14562095]
- PTC3 (located in nucleus) [high throughput direct assay: PMID 14562095]